Hedgehog signaling pathway
KEGG network element N00062, Homo sapiens
Type: Reference

## Definition
HH -> PTCH // SMO -> (SMO+EVC) -> (SUFU+KIF7) // GLI => (GLI1,PTCH,HHIP)

## Steps
(1) HH (SHH, IHH, DHH) activates PTCH (PTCH1, PTCH2).
(2) PTCH has lost its interaction with SMO.
(3) SMO leads to (SMO+EVC) (SMO+(EVC, EVC2)).
(4) (SMO+EVC) acts upstream of (SUFU+KIF7).
(5) (SUFU+KIF7) has lost its interaction with GLI (GLI1, GLI2, GLI3).
(6) GLI induces expression of (GLI1,PTCH,HHIP) (GLI1, PTCH1, PTCH2, HHIP).

## Genes
  SHH; sonic hedgehog (GeneID 6469)
  IHH; Indian hedgehog signaling molecule (GeneID 3549)
  DHH; desert hedgehog signaling molecule (GeneID 50846)
  PTCH1; patched 1 (GeneID 5727)
  PTCH2; patched 2 (GeneID 8643)
  SMO; smoothened, frizzled class receptor (GeneID 6608)
  EVC; EvC ciliary complex subunit 1 (GeneID 2121)
  EVC2; EvC ciliary complex subunit 2 (GeneID 132884)
  SUFU; SUFU negative regulator of hedgehog signaling (GeneID 51684)
  KIF7; kinesin family member 7 (GeneID 374654)
  GLI1; GLI family zinc finger 1 (GeneID 2735)
  GLI2; GLI family zinc finger 2 (GeneID 2736)
  GLI3; GLI family zinc finger 3 (GeneID 2737)
  HHIP; hedgehog interacting protein (GeneID 64399)

## Network maps
  HH signaling (nt06501)
  Basal cell carcinoma (nt06269)
  HH signaling (cancer) (nt06217)

## Pathways
  Hedgehog signaling pathway (hsa04340)

## References
  Briscoe J and Therond PP. The mechanisms of Hedgehog signalling and its roles in development and disease. Nat Rev Mol Cell Biol 14:416-29 (2013) doi:10.1038/nrm3598
  Alman BA. The role of hedgehog signalling in skeletal health and disease. Nat Rev Rheumatol 11:552-60 (2015) doi:10.1038/nrrheum.2015.84
  Cohen MM Jr. The hedgehog signaling network. Am J Med Genet A 123:5-28 (2003) doi:10.1002/ajmg.a.20495
  Sasai N and Briscoe J. Primary cilia and graded Sonic Hedgehog signaling. Wiley Interdiscip Rev Dev Biol 1:753-72 (2012) doi:10.1002/wdev.43
